# hsa-miR-3612

Organism: Mus musculus
Source: miRTarBase
Content: experimentally tested microRNA to target interactions; genes are those of the organism named

Weak evidence from HITS-CLIP聽, PMID 24038734 (2):
Cd99, Fut1
